MNXR166166: mRNA(cytosine(6666)) deaminase

Reaction: cytidine(6666) in apoB mRNA + H2O = uridine(6666) in apoB mRNA + NH4(+)
Not balanced or not checked.
Compounds:
- cytidine(6666) in apoB mRNA (MNXM1090777; rheaG:13888)
- H2O (WATER; mnx:WATER), H2O, charge 0, SMILES [H]O[H]
- uridine(6666) in apoB mRNA (MNXM1090778; rheaG:13889)
- NH4(+) (MNXM729302; chebi:28938), H4N, charge 1, SMILES [H][N+]([H])([H])[H]
EC numbers: 3.5.4.36 (mRNA(cytosine(6666)) deaminase)

The same reaction in each source database:
- Rhea 21772: cytidine(6666) in apoB mRNA + H2O + H(+) = uridine(6666) in apoB mRNA + NH4(+)
